A compound

Properties
  Formula: C29H40N2O4
  Exact mass: 480.2988
  Mol weight: 480.64

Reactions
  Cephaeline + S-Adenosyl-L-methionine <=> this compound + S-Adenosyl-L-homocysteine (R11686, EC 2.1.1.396, 2.1.1.-)

Pathways
  Isoquinoline alkaloid biosynthesis (map00950)
  Biosynthesis of alkaloids derived from shikimate pathway (map01063)
  Biosynthesis of secondary metabolites (map01110)

Classification
  Phytochemical compounds > Alkaloids > Alkaloids derived from tyrosine > Isoquinoline alkaloids
  Anatomical Therapeutic Chemical (ATC) classification > P ANTIPARASITIC PRODUCTS, INSECTICIDES AND REPELLENTS > P01 ANTIPROTOZOALS > P01A AGENTS AGAINST AMOEBIASIS AND OTHER PROTOZOAL DISEASES > P01AX Other agents against amoebiasis and other protozoal diseases > P01AX02 this compound

This compound is Emetine.
KEGG compound C09421

Comment
  ATC code: P01AX02
  Drug group: DG01011

Cross-references
  CAS: 483-18-1
  PubChem: 11612
  KNApSAcK: C00001849
  PDB-CCD: YAT[PDBj]
  NIKKAJI: J9.377G
